Data on one enzyme class from the literature (BRENDA) (part 1 of 2)

Keitel, T.; Diehl, A.; Knaute, T.; Stezowski, J.J.; Höhne, W.; Görisch, H. X-ray structure of the quinoprotein ethanol dehydrogenase from Pseudomonas aeruginosa: basis of substrate specificity (2000), J. Mol. Biol., 297, 961-974.
Organisms: Pseudomonas aeruginosa
Metals and ions: Ca2+ (the prosthetic group is located in the centre of the superbarrel and is coordinated to a calcium ion.In addition, enzyme contains a second Ca2+-binding site at the N-terminus, which contributes to the stability of the native enzyme)
Crystal structure: to 2.6 A resolution, by molecular replacement. Eight W-shaped beta-sheet motifs are arranged circularly in a propeller-like fashion forming a disk-shaped superbarrel. The prosthetic group is located in the centre of the superbarrel and is coordinated to a calcium ion. Most amino acid residues found in close contact with the prosthetic group pyrroloquinoline quinone and the Ca2+ are conserved between the quinoprotein ethanol dehydrogenase structure and that of the methanol dehydrogenases from Methylobacterium extorquens or Methylophilus W3A1. The main differences in the active-site region are a bulky tryptophan residue in the active-site cavity of methanol dehydrogenase, which is replaced by a phenylalanine and a leucine side-chain in the ethanol dehydrogenase structure and a leucine residue right above the pyrrolquinoline quinone group in methanol dehydrogenase which is replaced by a tryptophan side-chain. Both amino acid exchanges contribute to different substrate specificities of these otherwise very similar enzymes. In addition to the Ca2+ in the active-site cavity, ethanol dehydrogenase contains a second Ca2+-binding site at the N-terminus, which contributes to the stability of the native enzyme

Diehl, A.; v.Wintzingerode, F.; G๖risch, H. Quinoprotein ethanol dehydrogenase of Pseudomonas aeruginosa is a homodimer. Sequence of the gene and deduced structural properties of the enzyme (1998), Eur. J. Biochem., 257, 409-419.
Organisms: Pseudomonas aeruginosa
Substrates and products: ethanol + oxidized 2,6-dichlorophenolindophenol -> ethanal + reduced 2,6-dichlorophenolindophenol
Cofactors: pyrroloquinoline quinone
Post-translational modification: sequence contains a signal peptide of 34 residues
Variants: In the presence of the prosthetic group, expression of the Pseudomonas gene encoding the 60-kDa subunit of quinoprotein ethanol dehydrogenase in Escherichia coli results in formation of active enzyme
Subunits: dimer (1 * 60000 + 1 * 9000, SDS-PAGE)
Molecular weight: 9000 Da (1 * 60000 + 1 * 9000, SDS-PAGE); 60000 Da (1 * 60000 + 1 * 9000, SDS-PAGE)
Crystal structure: alignment with the amino acid sequence of the large subunit of the quinoprotein methanol dehydrogenase from Methylobacterium extorquens. The amino acid residues involved in the binding of pyrroloquinoline quinone and Ca2+ at the active site are conserved

Kay, C.W.; Mennenga, B.; Goerisch, H.; Bittl, R. Structure of the pyrroloquinoline quinone radical in quinoprotein ethanol dehydrogenase (2006), J. Biol. Chem., 281, 1470-1476.
Organisms: Pseudomonas aeruginosa
Substrates and products: ethanol + oxidized 2,6-dichlorophenolindophenol -> ethanal + reduced 2,6-dichlorophenolindophenol
Cofactors: pyrroloquinoline quinone (the binding pocket of pyrroloquinoline quinone contains a characteristic disulphide ring formed by two adjacent cysteine residues. Analysis by EPR spectroscopy shows that the disulfide ring is no prerequisite for the formation of the functionally important semiquinone form of pyrroloquinoline quinone)
Variants: C105A/C106A (mutation of residues forming a characteristic disulfide ring in the binding pocket of pyrroloquinoline quinone. Analysis by EPR spectroscopy shows that the disulfide ring is no prerequisite for the formation of the functionally important semiquinone form of pyrroloquinoline quinone)

Kay, C.W.; Mennenga, B.; Goerisch, H.; Bittl, R. Substrate binding in quinoprotein ethanol dehydrogenase from Pseudomonas aeruginosa studied by electron-nuclear double resonance (2006), Proc. Natl. Acad. Sci. USA, 103, 5267-5272.
Organisms: Pseudomonas aeruginosa
Substrates and products: ethanol + 2 cytochrome c -> ethanal + 2 reduced cytochrome c (EPR-study to elucidate reaction mechanism. In an addition/elimination mechanism, the negatively charged substrate oxygen then performs a nucleophilic addition to the PQQ(C5) to form a covalent substrate-PQQ complex. This is followed by elimination of ethanal, leaving the fully reduced PQQH2. In a hydride transfer mechanism, a nucleophilic addition to the PQQ(C5) again occurs, but this time it is the hydride from C1 of the substrate that is transferred, completing the oxidization of the ethanol to ethanal. Subsequently, the PQQ enolizes to form PQQH2. The results are consistent with either proposed mechanism)

Mutzel, A.; Goerisch, H. Quinoprotein ethanol dehydrogenase: preparation of the apo-form and reconstitution with pyrroloquinoline quinone and calcium or strontium(2+) ions (1991), Agric. Biol. Chem., 55, 1721-1726.
Organisms: Pseudomonas aeruginosa
Metals and ions: Ca2+ (contains one Ca2+ ion per subunit of native enzyme. Treatment with trans-l,2-diaminocyclohexane-N,N,N',N'-tetraacetic acid at 30°C leads to an catalytically inactive apo-form. Upon incubation of the apo-form with Ca2 + and pyrroloquinoline quinone a fully active holo-enzyme is reconstituted. Incubation of apo-enzyme with Sr2+ and pyrroloquinoline quinone leads to the formation of an active Sr2+-form. The Sr2+ and the Ca2+-forms of the enzyme differ in their absorption spectra.); Sr2+ (incubation of apo-enzyme with Sr2+ and pyrroloquinoline quinone leads to the formation of an active Sr2+-form. The Sr2+ and the Ca2+-forms of the enzyme differ in their absorption spectra. The Sr2+-form is inactivated by trans-l,2-diaminocyclohexane-N,N,N',N'-tetraacetic acid twice as fast as the Ca2+-form.)
Renaturation: treatment with trans-l,2-diaminocyclohexane-N,N,N',N'-tetraacetic acid at 30°C leads to an catalytically inactive apo-form. Upon incubation of the apo-form with Ca2+ and pyrroloquinoline quinone a fully active holo-enzyme is reconstituted. Incubation of apo-enzyme with Sr2+ and pyrroloquinoline quinone leads to the formation of an active Sr2+-form. The Sr2+ and the Ca2+-forms of the enzyme differ in their absorption spectra.

Schrover, J.M.; Frank, J.; van Wielink, J.E.; Duine, J.A. Quaternary structure of quinoprotein ethanol dehydrogenase from Pseudomonas aeruginosa and its reoxidation with a novel cytochrome c from this organism (1993), Biochem. J., 290 (Pt 1), 123-127.
Organisms: Pseudomonas aeruginosa
Substrates and products: ethanol + N,N,N',N'-tetramethyl-p-phenylenediamine -> ethanal + ? (i.e. Wurster's Blue)
Cofactors: pyrroloquinoline quinone (i.e. 2,7,9-tricarboxy-1H-pyrrolo-[2,3-f]quinoline-4,5-dione)
Metals and ions: Ca2+ (rather loosely bound, necessary for pyrroloquinoline quinone binding and for stability of enzyme)
Specific activity: 40 µmol/min/mg (pH 9.0, 25°C)
Subunits: enzyme interacts with a soluble cytochrome cEDH, the oxidized form being an excellent acceptor for the semiquinone form of EDH. This cytochrome is quite different from the cytochrome c551 operating in nitrate respiration; tetramer (2 * 60000, alpha-subunit, + 2 * 9000, beta-subunit, SDS-PAGE)
Molecular weight: 9000 Da (2 * 60000, alpha-subunit, + 2 * 9000, beta-subunit, SDS-PAGE); 60000 Da (2 * 60000, alpha-subunit, + 2 * 9000, beta-subunit, SDS-PAGE); 136000 Da (gel filtration)

Stezowski, J.J.; Gorisch, H.; Dauter, Z.; Rupp, M.; Hoh, A.; Englmaier, R.; Wilson, K. Preliminary X-ray crystallographic study of quinoprotein ethanol dehydrogenase from Pseudomonas aeruginosa (1989), J. Mol. Biol., 205, 617-618.
Organisms: Pseudomonas aeruginosa
Crystal structure: diffraction to beyond 2.5 A, space group R3

Kanchanarach, W.; Theeragool, G.; Yakushi, T.; Toyama, H.; Adachi, O.; Matsushita, K. Characterization of thermotolerant Acetobacter pasteurianus strains and their quinoprotein alcohol dehydrogenases (2010), Appl. Microbiol. Biotechnol., 85, 741-751.
Organisms: Acetobacter pasteurianus, Acetobacter pasteurianus IFO3191, Acetobacter pasteurianus MSU10, Acetobacter pasteurianus SKU1108
Natural substrates and products: ethanol + 2 ferricytochrome c -> ethanal + 2 ferrocytochrome c [Acetobacter pasteurianus, Acetobacter pasteurianus MSU10, Acetobacter pasteurianus IFO3191, Acetobacter pasteurianus SKU1108]
Cofactors: pyrroloquinoline quinone [Acetobacter pasteurianus]
Function: physiological function (the ADH involved in ethanol oxidation of the thermotolerant strain is important for the high temperature fermentation) [Acetobacter pasteurianus]
Source tissue: the MSU10 strain shows higher acetic acid productivity in a medium containing 6% ethanol at 37°C than strain SKU1108, while strain SKU1108 strain can accumulate more acetic acid in a medium supplemented with 4-5% ethanol at the same temperature. The fermentation ability at 37°C of these thermotolerant strains is superior to that of mesophilic strain IFO3191 having weak growth and very delayed acetic acid production at 37°C even at 4% ethanol [Acetobacter pasteurianus]
pH optimum: 6 (assay at) [Acetobacter pasteurianus]
Temperature optimum: 30 °C [Acetobacter pasteurianus]; 35 °C [Acetobacter pasteurianus]
Organic solvents: acetic acid (ADH from strain IFO3191 retains 36% of the activities after treating with 2% acetic acid at 30°C for 30 min, and 45% after incubation with 4% acetic acid at 25°C for 30 min, unstable in 4% acetic acid at 30°C) [Acetobacter pasteurianus]; acetic acid (ADH from strain MSU10 shows the highest resistance to acetic acid. The enzyme retains over 90% of the original activity after 30 min incubation with 2% acetic acid at 30°C and also with 4% acetic acid at 25°C, unstable in 4% acetic acid at 30°C) [Acetobacter pasteurianus]; acetic acid (ADH from strain SKU1108 retains 61% of the activities after treating with 2% acetic acid at 30°C for 30 min, and 79% after incubation with 4% acetic acid at 25°C for 30 min, unstable in 4% acetic acid at 30°C) [Acetobacter pasteurianus]
Cloning: gene adhA, DNA and amino acid sequence determination and analysis, sequence comparison of the genes encoding subunit I, subunit II, and subunit III of ADHs [Acetobacter pasteurianus]; gene adhB, DNA and amino acid sequence determination and analysis, sequence comparison of the genes encoding subunit I, subunit II, and subunit III of ADHs [Acetobacter pasteurianus]; gene adhS, DNA and amino acid sequence determination and analysis, sequence comparison of the genes encoding subunit I, subunit II, and subunit III of ADHs [Acetobacter pasteurianus]
Purification: native enzyme from strain IFO3191 by ultracentrifugation and anion exchange chromatography [Acetobacter pasteurianus]; native enzyme from strain MSU10 by ultracentrifugation and anion exchange chromatography [Acetobacter pasteurianus]; native enzyme from strain SKU1108 by ultracentrifugation and anion exchange chromatography [Acetobacter pasteurianus]

Gomez-Manzo, S.; Gonzalez-Valdez, A.A.; Oria-Hernandez, J.; Reyes-Vivas, H.; Arreguin-Espinosa, R.; Kroneck, P.M.; Sosa-Torres, M.E.; Escamilla, J.E. The active (ADHa) and inactive (ADHi) forms of the PQQ-alcohol dehydrogenase from Gluconacetobacter diazotrophicus differ in their respective oligomeric structures and redox state of their corresponding prosthetic groups (2012), FEMS Microbiol. Lett., 328, 106-113.
Organisms: Gluconacetobacter diazotrophicus, Gluconacetobacter diazotrophicus PAL5
Cofactors: cytochrome c (prosthetic groups, four per enzyme) [Gluconacetobacter diazotrophicus]; one [2Fe-2S] cluster per enzyme [Gluconacetobacter diazotrophicus]; pyrroloquinoline quinone (prosthetic group, one per enzyme) [Gluconacetobacter diazotrophicus]
Metals and ions: Iron (one [2Fe-2S] cluster per enzyme) [Gluconacetobacter diazotrophicus]
Function: the enzyme occurs in active and inactive forms, overview. Active ADHa is brought back by ethanol to its full reduction state, but in inactive ADHi, only one-quarter of the total heme c is reduced, pH dependencies and redox potentials of cofactors, overview [Gluconacetobacter diazotrophicus]
Localisation: membrane (bound) [Gluconacetobacter diazotrophicus]
Source tissue: ADH is largely expressed in its active form [Gluconacetobacter diazotrophicus]
Subunits: heterodimer (1 * 72000 + 1 * 45000, inactive enzyme form, SDS-PAGE) [Gluconacetobacter diazotrophicus]; heterotetramer (2 * 72000 + 2 * 45000, dimer of dimers, active enzyme form, SDS-PAGE) [Gluconacetobacter diazotrophicus]
Molecular weight: 45000 Da (1 * 72000 + 1 * 45000, inactive enzyme form, SDS-PAGE) [Gluconacetobacter diazotrophicus]; 45000 Da (2 * 72000 + 2 * 45000, dimer of dimers, active enzyme form, SDS-PAGE) [Gluconacetobacter diazotrophicus]; 72000 Da (1 * 72000 + 1 * 45000, inactive enzyme form, SDS-PAGE) [Gluconacetobacter diazotrophicus]; 72000 Da (2 * 72000 + 2 * 45000, dimer of dimers, active enzyme form, SDS-PAGE) [Gluconacetobacter diazotrophicus]; 115000 Da (inactive enzyme form, native PAGE) [Gluconacetobacter diazotrophicus]; 120000 Da (inactive enzyme form, gel filtration) [Gluconacetobacter diazotrophicus]; 330000 Da (active enzyme form, gel filtration) [Gluconacetobacter diazotrophicus]; 345000 Da (active enzyme form, native PAGE) [Gluconacetobacter diazotrophicus]
Purification: native enzyme from membranes by two steps of anion exchange chormatography, hydroxyapatite chromatography, and gel filtration [Gluconacetobacter diazotrophicus]

Masud, U.; Matsushita, K.; Theeragool, G. Cloning and functional analysis of adhS gene encoding quinoprotein alcohol dehydrogenase subunit III from Acetobacter pasteurianus SKU1108 (2010), Int. J. Food Microbiol., 138, 39-49.
Organisms: Acetobacter pasteurianus, Acetobacter pasteurianus SKU1108
Natural substrates and products: ethanol + 2 ferricytochrome c -> ethanal + 2 ferrocytochrome c [Acetobacter pasteurianus, Acetobacter pasteurianus SKU1108]
Cofactors: pyrroloquinoline quinone [Acetobacter pasteurianus]
Metals and ions: Mg2+ (required) [Acetobacter pasteurianus]
Activators (+): ethanol (does not affect the adhS gene expression but induces PQQ-ADH activity) [Acetobacter pasteurianus]
Function: Thr104 might be involved in molecular coupling with subunit I in order to construct active ADH complex, whereas 22 amino acid residues at C-terminal may be not necessary for PQQ-ADH activity [Acetobacter pasteurianus]
Expression: ethanol does not affect the adhS gene expression but induces PQQ-ADH activity [Acetobacter pasteurianus]
Localisation: membrane [Acetobacter pasteurianus]
Variants: A26V (site-directed mutagenesis, the mutation does not affect the PQQ-ADH activity and ethanol oxidizing ability) [Acetobacter pasteurianus]; G55D (site-directed mutagenesis, the mutation does not affect the PQQ-ADH activity and ethanol oxidizing ability) [Acetobacter pasteurianus]; L18Q (site-directed mutagenesis, the mutation does not affect the PQQ-ADH activity and ethanol oxidizing ability) [Acetobacter pasteurianus]; construction of adhS gene disruptant and mutants. The adhS gene disruptant completely loses its PQQ-ADH activity and acetate-producing ability but retains acetic acid toleration. In contrast, this disruptant grows well, even better than the wild-type, in the ethanol containing medium even though its PQQ-ADH activity and ethanol oxidizing ability is completely lost, while NAD+-dependent ADH is induced. Random mutagenesis of adhS gene reveal that complete loss of PQQ-ADH activity and ethanol oxidizing ability are observed in the mutants lacking the 140 and 73 amino acid residues at the C-terminal, whereas the lack of 22 amino acid residues at the C-terminal affects neither the PQQ-ADH activity nor ethanol oxidizing ability, overview [Acetobacter pasteurianus]; T104K (site-directed mutagenesis, the mutation leads to a complete loss of ethanol oxidizing ability) [Acetobacter pasteurianus]; V107A (site-directed mutagenesis, the mutation does not affect the PQQ-ADH activity and ethanol oxidizing ability) [Acetobacter pasteurianus]; V36I (site-directed mutagenesis, the mutation does not affect the PQQ-ADH activity and ethanol oxidizing ability) [Acetobacter pasteurianus]; V54I (site-directed mutagenesis, the mutation does not affect the PQQ-ADH activity and ethanol oxidizing ability) [Acetobacter pasteurianus]; V70A (site-directed mutagenesis, the mutation does not affect the PQQ-ADH activity and ethanol oxidizing ability) [Acetobacter pasteurianus]
pH optimum: 7.5 (assay at) [Acetobacter pasteurianus]
Temperature optimum: 25 °C (assay at) [Acetobacter pasteurianus]

Zhang, W.; Niu, Z.; Liao, C.; Chen, L. Isolation and characterization of Pseudomonas sp. strain capable of degrading diethylstilbestrol (2013), Appl. Microbiol. Biotechnol., 97, 4095-4104 .
Organisms: Ectopseudomonas mendocina, Ectopseudomonas mendocina YMP, Pseudomonas sp., Pseudomonas sp. J51, Stutzerimonas stutzeri, Stutzerimonas stutzeri ATCC 14405
Natural substrates and products: diethylstilbestrol + pyrroloquinoline quinone -> diethylstilbestrol 4-semiquinone + pyrroloquinoline quinol (i.e. 4,4'-(3E)-hex-3-ene-3,4-diyldiphenol) [Stutzerimonas stutzeri, Ectopseudomonas mendocina, Pseudomonas sp., Stutzerimonas stutzeri ATCC 14405, Ectopseudomonas mendocina YMP, Pseudomonas sp. J51]
Cofactors: pyrroloquinoline quinone [Stutzerimonas stutzeri, Ectopseudomonas mendocina, Pseudomonas sp.]
Function: evolution (quinoprotein alcohol dehydrogenase usually occupies PQQ as a cofactor and belongs to the family of PQQ-dependent type I alcohol dehydrogenases, sequence comparisons and phylogenetic tree) [Stutzerimonas stutzeri, Ectopseudomonas mendocina, Pseudomonas sp.]; physiological function (the enzyme is involved in diethylstilbestrol degradation) [Stutzerimonas stutzeri, Ectopseudomonas mendocina, Pseudomonas sp.]
Expression: up-regulated (the enzyme is induced by diethylstilbestrol, presence of diethylstilbestrol causes a 5.2fold increase in the mRNA level of the gene encoding quinoprotein alcohol dehydrogenase) [Pseudomonas sp.]
Subunits: x * 67951, sequence calculation [Stutzerimonas stutzeri]; x * 68334, sequence calculation [Ectopseudomonas mendocina]
pI: 6.77 (sequence calculation) [Ectopseudomonas mendocina]; 6.96 (sequence calculation) [Stutzerimonas stutzeri]
Cloning: sequence comparisons and phylogenetic tree, real-time reverse transcriptase PCR expression analysis [Ectopseudomonas mendocina, Pseudomonas sp., Stutzerimonas stutzeri]
Application: environmental protection (potential application of Pseudomonas sp. strain J51 in the treatment of DES-contaminated freshwater and seawater environments) [Pseudomonas sp.]

Takeda, K.; Ishida, T.; Igarashi, K.; Samejima, M.; Nakamura, N.; Ohno, H. Effect of amines as activators on the alcohol-oxidizing activity of pyrroloquinoline quinone-dependent quinoprotein alcohol dehydrogenase (2014), Biosci. Biotechnol. Biochem., 78, 1195-1198 .
Organisms: Pseudomonas putida, Pseudomonas putida KT 2240
Substrates and products: ethanol + 2 cytochrome c -> ethanal + 2 reduced cytochrome c [Pseudomonas putida, Pseudomonas putida KT 2240]; enzyme assays are performed with with the artificial electron acceptors phenazine methosulfate and 2,6-dichlorophenolindophenol [Pseudomonas putida, Pseudomonas putida KT 2240]; propanol + 2 cytochrome c -> propanal + 2 reduced cytochrome c [Pseudomonas putida, Pseudomonas putida KT 2240]
Cofactors: cytochrome c (natural electron acceptor) [Pseudomonas putida]; enzyme assays are performed with the artificial electron acceptors phenazine methosulfate and 2,6-dichlorophenolindophenol [Pseudomonas putida]; pyrroloquinoline quinone (prosthetic group, dependent on) [Pseudomonas putida]
Metals and ions: Ca2+ (required) [Pseudomonas putida]
Activators (+): Butylamine [Pseudomonas putida]; Dimethylamine [Pseudomonas putida]; dipropylamine [Pseudomonas putida]; ethylamine (inhibitory at high concentrations) [Pseudomonas putida]; heptylamine [Pseudomonas putida]; Hexylamine [Pseudomonas putida]; Isobutylamine (slight activation) [Pseudomonas putida]; methylamine [Pseudomonas putida]; the enzyme requires ammonia or primary amines as activators in in vitro assays with artificial electron acceptors, the enzyme is activated by various primary amines, dimethylamine, and trimethylamine. tert-Butylamine is a poor activator. The hydrophobic interaction contributes to the binding of amine activators to the binding site in the enzyme [Pseudomonas putida]; octylamine [Pseudomonas putida]; pentylamine (the alcohol oxidation activity of PpADH is strongly enhanced by pentylamine and the affinity for substrates is also improved by pentylamine as an activator, inhibitory at high concentrations) [Pseudomonas putida]; Propylamine [Pseudomonas putida]; triethylamine [Pseudomonas putida]; trimethylamine [Pseudomonas putida]; tripropylamine [Pseudomonas putida]
Inhibitors (-): ethylamine (activating at low concentrations, inhibitory at high concentrations) [Pseudomonas putida]; pentylamine (the alcohol oxidation activity of PpADH is strongly enhanced by pentylamine and the affinity for substrates is also improved by pentylamine as an activator, inhibitory at high concentrations) [Pseudomonas putida]
Ki: 37.6 mM for pentylamine (pH 9.0, temperature not specified in the publication) [Pseudomonas putida]; 112.5 mM for ethylamine (pH 9.0, temperature not specified in the publication) [Pseudomonas putida]
KM: 0.14 mM for ethanol (pH 9.0, temperature not specified in the publication, in presence of pentylamine) [Pseudomonas putida]; 0.21 mM for ethanol (pH 9.0, temperature not specified in the publication, in presence of ethylamine) [Pseudomonas putida]; 0.35 mM for Propanol (pH 9.0, temperature not specified in the publication, in presence of pentylamine) [Pseudomonas putida]; 0.43 mM for Propanol (pH 9.0, temperature not specified in the publication, in presence of ethylamine) [Pseudomonas putida]
kcat: 24.8 s-1 for ethanol (pH 9.0, temperature not specified in the publication, in presence of ethylamine) [Pseudomonas putida]; 32.6 s-1 for Propanol (pH 9.0, temperature not specified in the publication, in presence of ethylamine) [Pseudomonas putida]; 56.6 s-1 for ethanol (pH 9.0, temperature not specified in the publication, in presence of pentylamine) [Pseudomonas putida]; 73.1 s-1 for Propanol (pH 9.0, temperature not specified in the publication, in presence of pentylamine) [Pseudomonas putida]
kcat/KM: 73 mM-1 s-1 for Propanol (pH 9.0, temperature not specified in the publication, in presence of ethylamine) [Pseudomonas putida]; 115 mM-1 s-1 for ethanol (pH 9.0, temperature not specified in the publication, in presence of ethylamine) [Pseudomonas putida]; 209 mM-1 s-1 for Propanol (pH 9.0, temperature not specified in the publication, in presence of pentylamine) [Pseudomonas putida]; 395 mM-1 s-1 for ethanol (pH 9.0, temperature not specified in the publication, in presence of pentylamine) [Pseudomonas putida]
Function: evolution (ADHs are categorized into three groups (type I, II, and III ADHs) according to their domain structure and localization. Type I ADHs have molecular and enzymatic properties that are very similar to those of methanol dehydrogenases, MDHs, but they have a low affinity for methanol. Type I ADHs, on the other hand, generally use ethylamine or methylamine as essential activators instead of ammonia) [Pseudomonas putida]
Localisation: periplasm [Pseudomonas putida]
pH optimum: 9 (assay at) [Pseudomonas putida]
Temperature optimum: 25 °C (assay at) [Pseudomonas putida]

Good, N.M.; Vu, H.N.; Suriano, C.J.; Subuyuj, G.A.; Skovran, E.; Martinez-Gomez, N.C. Pyrroloquinoline quinone ethanol dehydrogenase in Methylobacterium extorquens AM1 extends lanthanide-dependent metabolism to multicarbon substrates (2016), J. Bacteriol., 198, 3109-3118 .
Organisms: Methylorubrum extorquens, Methylorubrum extorquens ATCC 14718 / DSM 1338 / JCM 2805 / NCIMB 9133 / AM1
Natural substrates and products: ethanol + 2 cytochrome c <=> acetaldehyde + 2 reduced cytochrome c [Methylorubrum extorquens, Methylorubrum extorquens ATCC 14718 / DSM 1338 / JCM 2805 / NCIMB 9133 / AM1]; methanol + 2 cytochrome c <=> formaldehyde + 2 reduced cytochrome c [Methylorubrum extorquens, Methylorubrum extorquens ATCC 14718 / DSM 1338 / JCM 2805 / NCIMB 9133 / AM1]; ExaF is functionally an ethanol dehydrogenase, with secondary activities with formaldehyde, methanol, and acetaldehyde. Enzyme assays are performed with with the artificial electron acceptors phenazine methosulfate and 2,6-dichlorophenolindophenol. Methanol-independent reduction of the latter is not observed with purified enzyme [Methylorubrum extorquens, Methylorubrum extorquens ATCC 14718 / DSM 1338 / JCM 2805 / NCIMB 9133 / AM1]
Substrates and products: methanol + 2 cytochrome c <=> formaldehyde + 2 reduced cytochrome c (the maximal reaction velocity of ExaF-La for formaldehyde is 23% greater than for methanol as the substrate) [Methylorubrum extorquens, Methylorubrum extorquens ATCC 14718 / DSM 1338 / JCM 2805 / NCIMB 9133 / AM1]
Cofactors: cytochrome c [Methylorubrum extorquens]; enzyme assays are performed with the artificial electron acceptors phenazine methosulfate and 2,6-dichlorophenolindophenol [Methylorubrum extorquens]; pyrroloquinoline quinone (prosthetic group) [Methylorubrum extorquens]
Metals and ions: Ca2+ (ativates, active site-bound) [Methylorubrum extorquens]; La3+ (required, active site-bound, 1.3 mol of La3+ per mol of ExaF protomer, indicating a 1:1 ratio of L3+ to protomer of enzyme) [Methylorubrum extorquens]; the enzyme from strain AM1 utilizes La3+ rather than Ca2+ as a cofactor [Methylorubrum extorquens]
Activators (+): ammonium [Methylorubrum extorquens]; methylamine (methylamine is a 5fold better activator for enzyme ExaF in vitro than ammonium) [Methylorubrum extorquens]
Function: malfunction (an exaF mutant is not affected for growth with ethanol) [Methylorubrum extorquens]; ExaF homology modeling using the crystal structure of the quinoprotein ethanol dehydrogenase QEDH from Pseudomonas aeruginosa, PDB 1FLG, overview. Residues E198, D317, D319, and N275 form the active site. Residue D319 might be necessary for lanthanide coordination next to catalytic aspartate D317 [Methylorubrum extorquens]; physiological function (ExaF contributes to ethanol metabolism when La3 is present, expanding the role of lanthanides to multicarbon metabolism. ExaA quinoprotein ethanol dehydrogenase, and not the type I ADH,EC 1.1.2.4, is responsible for methanol oxidation in the MDH-3 mutant strain) [Methylorubrum extorquens]
Source tissue: growth rate constants of Methylobacterium extorquens wild-type and mutant strains grown with ethanol as the carbon source [Methylorubrum extorquens]
Variants: a triple mutant strain (mxaF xoxF1 xoxF2, named MDH-3), deficient in the three methanol dehydrogenases of the model methylotroph Methylobacterium extorquens AM1, is able to grow poorly with methanol if exogenous lanthanides are added to the growth medium. When the gene encoding a putative quinoprotein ethanol dehydrogenase, exaF, is mutated in the MDH-3 background, the quadruple mutant strain can no longer grow on methanol in minimal medium with added lanthanum (La3+) [Methylorubrum extorquens]
Subunits: homodimer (2 * 61000, recombinant His6-tagged enzyme, SDS-PAGE) [Methylorubrum extorquens]
Molecular weight: 126400 Da (recombinant His6-tagged enzyme, gel filtration) [Methylorubrum extorquens]
pH optimum: 9 (assay at, alcohol oxidation) [Methylorubrum extorquens]
Temperature optimum: 30 °C (assay at) [Methylorubrum extorquens]
Cloning: gene exaF, or exaA, DNA and amino acid sequence determination and analysis, functional recombinant expression of C-terminally His6-tagged enzyme in Escherichia coli strain TOP10 [Methylorubrum extorquens]
Purification: recombinant His6-tagged enzyme from Escherichia coli strain TOP10 by ultracentrifugation, nickel affinity chromatography, ultrafiltration, and desalting gel filtration [Methylorubrum extorquens]

Simon, O.; Klebensberger, J.; Muekschel, B.; Klaiber, I.; Graf, N.; Altenbuchner, J.; Huber, A.; Hauer, B.; Pfannstiel, J. Analysis of the molecular response of Pseudomonas putida KT2440 to the next-generation biofuel n-butanol (2015), J. Proteomics, 122, 11-25 .
Organisms: Pseudomonas putida, Pseudomonas putida KT 2240
Natural substrates and products: butanol + 2 cytochrome c <=> butyraldehyde + 2 reduced cytochrome c [Pseudomonas putida, Pseudomonas putida KT 2240]; ethanol + 2 cytochrome c <=> acetaldehyde + 2 reduced cytochrome c [Pseudomonas putida, Pseudomonas putida KT 2240]
Cofactors: cytochrome c [Pseudomonas putida]; pyrroloquinoline quinone (PQQ, a prosthetic group) [Pseudomonas putida]
Function: malfunction (single deletions of genes coding for PQQ-dependent alcohol dehydrogenases PedE and PedH have only minor effects on growth rates, indicating that Pseudomonas putida strain KT2440 can use both enzymes in a redundant fashion for the metabolization of butanol. Growth of mutants lacking PedE and PedH on n-butanol is significantly impaired, but not completely inhibited, suggesting that additional alcohol dehydrogenases can at least partially complement their function in strain KT2440) [Pseudomonas putida]; metabolism (butanol is oxidized to butyraldehyde by PedE and PedH and then further oxidized to butyric acid by the aldehyde dehydrogenase PedI. Both enzymes, PedE and PedH, are directly involved in butanol oxidation in Pseudomonas putida KT2440) [Pseudomonas putida]
Localisation: periplasm [Pseudomonas putida]
Variants: generation of a single deletion mutant strain of the gene coding for PedE resulting in strain GN104, and of a double mutant with deletion of both genes PedE and PedH, strain GN127 [Pseudomonas putida]; generation of a single deletion mutant strain of the gene coding for PedH resulting in strain GN116, and of a double mutant with deletion of both genes PedE and PedH, strain GN127 [Pseudomonas putida]

Enzyme: EC 1.1.2.8: alcohol dehydrogenase (cytochrome c).
Synonyms: Ca2+-dependent PQQ-ADH, EC 1.1.99.8, EDH, ethanol dehydrogenase, exaA, exaF, PedE, PedH, PpADH, PP_2674, PP_2679, PQQ-ADH, PQQ-alcohol dehydrogenase, PQQ-dependent alcohol dehydrogenase, PQQ-dependent type I alcohol dehydrogenase, PQQ-DH9, pyrroloquinoline quinone ethanol dehydrogenase, pyrroloquinoline quinone-dependent alcohol dehydrogenases, pyrroloquinoline quinone-dependent dehydrogenase, pyrroloquinoline quinone-dependent quinoprotein alcohol dehydrogenase, pyrroquinoline quinone-dependent alcohol dehydrogenase, quinoprotein alcohol dehydrogenase
KEGG pathways: Biosynthesis of secondary metabolites; Chloroalkane and chloroalkene degradation; Glycolysis / Gluconeogenesis; Microbial metabolism in diverse environments; Pyruvate metabolism
Diehl 1998, Protein: exaA (Q9Z4J7) (large subunit)
Schrover 1993, Names used: EDH
Kanchanarach 2010, Protein: C7G3B7, C7G3B8, C9K501, C9K502, C9K504, adhS (C9W9E3), adhA (D2SZY4), adhB (D2SZY5) (C7G3B7: gene adhA encoding subunit I; isolated from passion fruit; C7G3B8: gene adhB encoding subunit II; isolated from passion fruit; C9K501: gene adhA encoding subunit I; C9K502: gene adhB encoding subunit II; C9K504: gene adhS encoding subunit III; adhS (C9W9E3): gene adhS encoding the subunit III; adhA (D2SZY4): gene adhA encoding the large subunit; adhB (D2SZY5): gene adhB encoding the cytochrome c subunit) [Acetobacter pasteurianus]; C9K501, C9K502, C9K504 (C9K501: gene adhA encoding subunit I; C9K502: gene adhB encoding subunit II; C9K504: gene adhS encoding subunit III) [Acetobacter pasteurianus IFO3191]; C7G3B7, C7G3B8 (C7G3B7: gene adhA encoding subunit I; isolated from passion fruit; C7G3B8: gene adhB encoding subunit II; isolated from passion fruit) [Acetobacter pasteurianus MSU10]; adhS (C9W9E3), adhA (D2SZY4), adhB (D2SZY5) (adhS (C9W9E3): gene adhS encoding the subunit III; adhA (D2SZY4): gene adhA encoding the large subunit; adhB (D2SZY5): gene adhB encoding the cytochrome c subunit) [Acetobacter pasteurianus SKU1108]
Kanchanarach 2010, Names used: quinoprotein alcohol dehydrogenase [Acetobacter pasteurianus]
Gomez-Manzo 2012, Names used: PQQ-alcohol dehydrogenase [Gluconacetobacter diazotrophicus]
Masud 2010, Protein: gene adhS encoding the smallest subunit, subunit III, genes adhA and adhB encode subunits I and II [Acetobacter pasteurianus, Acetobacter pasteurianus SKU1108]
Masud 2010, Names used: PQQ-ADH [Acetobacter pasteurianus]; quinoprotein alcohol dehydrogenase [Acetobacter pasteurianus]
Zhang 2013, Names used: PQQ-dependent type I alcohol dehydrogenase [Stutzerimonas stutzeri, Ectopseudomonas mendocina]; quinoprotein alcohol dehydrogenase [Pseudomonas sp.]
Takeda 2014, Names used: PpADH [Pseudomonas putida]; PQQ-ADH [Pseudomonas putida]; pyrroloquinoline quinone-dependent quinoprotein alcohol dehydrogenase [Pseudomonas putida]
Good 2016, Names used: exaF [Methylorubrum extorquens]; pyrroloquinoline quinone ethanol dehydrogenase [Methylorubrum extorquens]
Simon 2015, Protein: pedE (B1N7J0), pedH (B1N7J5) [Pseudomonas putida, Pseudomonas putida KT 2240]
Simon 2015, Names used: ethanol dehydrogenase [Pseudomonas putida]; PedE [Pseudomonas putida]; PedH [Pseudomonas putida]; PP_2674 [Pseudomonas putida]; PP_2679 [Pseudomonas putida]; PQQ-dependent alcohol dehydrogenase [Pseudomonas putida]; quinoprotein alcohol dehydrogenase [Pseudomonas putida]